Cilium organization enabled by cby1 Drer
GO-CAM causal activity model. Organism: Danio rerio.
Gene products: cby1

Activities:
1. activity of cby1 [mutant phenotype: PMID 33131181]
   is causally upstream of or within cilium organization [mutant phenotype: PMID 33131181]
Other statements:
- cby1
- cilium organization
- molecular_function